17q12 copy number variation syndrome (part 2 of 2)
Organism: Homo sapiens. WikiPathways WP5287.
Classified as: chromosome 17q12 duplication syndrome; disease pathway; chromosome 17q12 deletion syndrome

- Benjamin T. Kile et al. (2002) The SOCS box: a tale of destruction and degradation . PMID 12076535
- Furutani Y. et al. (1989) Cloning and sequencing of the cDNA for human monocyte chemotactic and activating factor (MCAF) UniProt. PMID 2923622
- Florian Odronitz et al. (2007) Drawing the tree of eukaryotic life based on the analysis of 2,269 manually annotated myosins from 328 species . PMID 17877792
- Masuko Katoh et al. (2004) Identification and characterization of human ARHGAP23 gene in silico . PMID 15254754
- R. G. Gregg et al. (1993) Assignment of the human gene for the beta subunit of the voltage-dependent calcium channel (CACNLB1) to chromosome 17 using somatic cell hybrids and linkage mapping. . PMID 8381767
- Shawna Leslie Organ et al. (2011) An overview of the c-MET signaling pathway WikiPathways. PMID 22128289
- T. Nagase et al. (2000) Prediction of the coding sequences of unidentified human genes. XVII. The complete sequences of 100 new cDNA clones from brain which code for large proteins in vitro. . PMID 10819331
- Sandra E. Wiley et al. (2007) The outer mitochondrial membrane protein mitoNEET contains a novel redox-active 2Fe-2S cluster. . PMID 17584744
- Lipes M.A. et al. (1988) Identification, cloning, and characterization of an immune activation gene. UniProt. PMID 2462251
- Yelena Bykhovskaya et al. (2004) Human mitochondrial transcription factor B1 as a modifier gene for hearing loss associated with the mitochondrial A1555G mutation WikiPathway. PMID 15110318
- G. Valle et al. (1997) Telethonin, a novel sarcomeric protein of heart and skeletal muscle. . PMID 9350988
- F. Marti et al. (2001) Negative-feedback regulation of CD28 costimulation by a novel mitogen-activated protein kinase phosphatase, MKP6. . PMID 11123293
- Sandra E. Wiley et al. (2007) MitoNEET is an iron-containing outer mitochondrial membrane protein that regulates oxidative capacity. . PMID 17376863
- Paola Pisano et al. (2016) EPOP Functionally Links Elongin and Polycomb in Pluripotent Stem Cells . PMID 27863225
- Samia Hamimes et al. (2005) RDM1, a novel RNA recognition motif (RRM)-containing protein involved in the cell response to cisplatin in vertebrates. . PMID 15611051
- K. Naruse et al. (1996) A YAC contig of the human CC chemokine genes clustered on chromosome 17q11.2. . PMID 8661057
- Kanji Okumoto  1 , Hiromi Noda  2 , Yukio Fujiki  3 (2014) Distinct modes of ubiquitination of peroxisome-targeting signal type 1 (PTS1) receptor Pex5p regulate PTS1 protein import WikiPathway. PMID 24662292
- Drane P. et al. (1997) Identification of RB18A, a 205 kDa new p53 regulatory protein which shares antigenic and functional properties with p53. UniProt. PMID 9444950
- Schulz-Knappe P. et al. (1996) HCC-1, a novel chemokine from human plasma. UniProt. PMID 8551235
- Laszlo Nagy et al. (2006) Twenty years of nuclear receptors: Conference on Nuclear Receptors: from Chromatin to Disease WikiPathways. PMID 16729019
- T. Nagase et al. (1998) Prediction of the coding sequences of unidentified human genes. XII. The complete sequences of 100 new cDNA clones from brain which code for large proteins in vitro. . PMID 10048485
- A. Ishida et al. (1993) Cloning and chromosome mapping of the human Mel-18 gene which encodes a DNA-binding protein with a new 'RING-finger' motif. . PMID 8325509
- Stéphane Schmucker et al. (2011) Mammalian frataxin: an essential function for cellular viability through an interaction with a preformed ISCU/NFS1/ISD11 iron-sulfur assembly complex WikiPathways. PMID 21298097
- Hedrick J.A. et al. (1998) Characterization of a novel CC chemokine, HCC-4, whose expression is increased by interleukin-10. UniProt9596672. PMID 9596672
- Nezu M. et al. (2002) Identification of the CAB2/hCOS16 gene required for the repair of DNA double-strand breaks on a core amplified region of the 17q12 locus in breast and gastric cancers. UniProt. PMID 12460457
- A. Gallusser et al. (1993) The beta 1 and beta 2 subunits of the AP complexes are the clathrin coat assembly components . PMID 8262066
- H. Kubota et al. (1997) Tissue-specific subunit of the mouse cytosolic chaperonin-containing TCP-1. . PMID 9013858
- T. K. Ko et al. (2001) CrkRS: a novel conserved Cdc2-related protein kinase that colocalises with SC35 speckles. . PMID 11683387
- H. Nomiyama et al. (1999) Organization of the chemokine gene cluster on human chromosome 17q11.2 containing the genes for CC chemokine MPIF-1, HCC-2, HCC-1, LEC, and RANTES. . PMID 10213461
- C. T. Kuan et al. (2001) EGF mutant receptor vIII as a molecular target in cancer therapy WikiPathway. PMID 11397666
- M. F. Sardinia et al. (1994) AT4 receptor structure-binding relationship: N-terminal-modified angiotensin IV analogues . PMID 7700843
- E. Van Coillie et al. (1997) The human MCP-2 gene (SCYA8): cloning, sequence analysis, tissue expression, and assignment to the CC chemokine gene contig on chromosome 17q11.2. .
- Sarah J. Fletcher et al. (2018) Role of the novel endoribonuclease SLFN14 and its disease-causing mutations in ribosomal degradation . PMID 29678925
- E. Martinez et al. (1998) Novel cofactors and TFIIA mediate functional core promoter selectivity by the human TAFII150-containing TFIID complex WikiPathways. PMID 9774672
- M. Mehrabian et al. Localization of monocyte chemotactic protein-1 gene (SCYA2) to human chromosome 17q11.2-q21.1. .
- K. Ozaki et al. (1996) Isolation of three testis-specific genes (TSA303, TSA806, TSA903) by a differential mRNA display method. . PMID 8812458
- A. M. Castellino et al. (1997) A novel interaction between the juxtamembrane region of the p55 tumor necrosis factor receptor and phosphatidylinositol-4-phosphate 5-kinase . PMID 9038203
- Elizabeth E. Evans et al. (2006) C35 (C17orf37) is a novel tumor biomarker abundantly expressed in breast cancer . PMID 17121940
- M. Linnebank et al. (2005) Methionine adenosyltransferase (MAT) I/III deficiency with concurrent hyperhomocysteinaemia: two novel cases WikiPathways. PMID 16435220
- Dmitri Goriounov et al. (2003) Protein products of human Gas2-related genes on chromosomes 17 and 22 (hGAR17 and hGAR22) associate with both microfilaments and microtubules. . PMID 12584248
- C. S. Mason et al. (1999) Serine and tyrosine phosphorylations cooperate in Raf-1, but not B-Raf activation WikiPathways. PMID 10205168
- Alyssa M. Kaiser et al. (2018) Deconstructing networks of p53-mediated tumor suppression in vivo WikiPathway. PMID 29099489
- Jiaxing Chen et al. (2019) Deciphering the three-domain architecture in schlafens and the structures and roles of human schlafen12 and serpinB12 in transcriptional regulation. . PMID 31026779
- L. Stryer et al. (1986) G proteins: a family of signal transducers WikiPathway. PMID 3103658
- Marcos Malumbres et al. (2009) Cyclin-dependent kinases: a family portrait . PMID 19884882
- Abu-Elheiga L. et al. (1995) Human acetyl-CoA carboxylase: characterization, molecular cloning, and evidence for two isoforms. UniProt. PMID 7732023
- Subhamoy Dasgupta et al. (2011) Prenylated c17orf37 induces filopodia formation to promote cell migration and metastasis . PMID 21628459
- McCormick M.B. et al. (1996) NeuroD2 and neuroD3: distinct expression patterns and transcriptional activation potentials within the neuroD gene family. UniProt. PMID 8816493
- Anabelle Decottignies (2013) Alternative end-joining mechanisms: a historical perspective WikiPathway. PMID 23565119
- Lin Pei et al. (2002) PRC17, a novel oncogene encoding a Rab GTPase-activating protein, is amplified in prostate cancer. . PMID 12359748
- T. Druck et al. (1995) Chromosome localization of human genes for clathrin adaptor polypeptides AP2 beta and AP50 and the clathrin-binding protein, VCP .
- F. Morohoshi et al. (1996) Cloning and mapping of a human RBP56 gene encoding a putative RNA binding protein similar to FUS/TLS and EWS proteins. . PMID 8954779
- C. C. Chang et al. (1997) Isolation of the human PEX12 gene, mutated in group 3 of the peroxisome biogenesis disorders. .
- T. H. Lindner et al. (1999) A novel syndrome of diabetes mellitus, renal dysfunction and genital malformation associated with a partial deletion of the pseudo-POU domain of hepatocyte nuclear factor-1beta. . PMID 10484768
- Price M.G. et al. (2002) Two mammalian UNC-45 isoforms are related to distinct cytoskeletal and muscle-specific functions. UniProt. PMID 12356907
- Iwahashi H. et al. (2002) Thyroid hormone receptor interacting protein 3 (trip3) is a novel coactivator of hepatocyte nuclear factor-4alpha. UniProt. PMID 11916906
- Powers P.A. et al. (1992) Skeletal muscle and brain isoforms of a beta-subunit of human voltage- dependent calcium channels are encoded by a single gene. UniProt. PMID 1385409
- Y. Tasaki et al. (1999) Chemokine PARC gene (SCYA18) generated by fusion of two MIP-1alpha/LD78alpha-like genes. . PMID 10049593
- Bengt Persson et al. (2009) The SDR (short-chain dehydrogenase/reductase and related enzymes) nomenclature initiative. . PMID 19027726
- Sato K. et al. (1994) Molecular cloning and analysis of the human Tec protein-tyrosine kinase. UniProt. PMID 7934162
- Joanna Ciomborowsk et al. (2013) "Orphan" retrogenes in the human genome. . PMID 23066043
- Scott T. R. Walsh et al. (2006) Crystal structure and site 1 binding energetics of human placental lactogen WikiPathways. PMID 16546209
- G. Opdenakker et al. (1993) Human monocyte chemotactic protein-3 (MCP-3): molecular cloning of the cDNA and comparison with other chemokines. . PMID 8461011
- The MGC Project Team (2004) The status, quality, and expansion of the NIH full-length cDNA project: the Mammalian Gene Collection (MGC). UniProt. PMID 15489334
- Yusuke Maeda et al. (2007) Fatty acid remodeling of GPI-anchored proteins is required for their raft association. . PMID 17314402
- Martina Biermanns et al. (2003) The peroxisomal membrane targeting elements of human peroxin 2 (PEX2) WikiPathway. PMID 12751901
- Garcia-Zepeda E.A. et al. (1996) Human monocyte chemoattractant protein (MCP)-4 is a novel CC chemokine with activities on monocytes, eosinophils, and basophils induced in allergic and nonallergic inflammation that signals through the CC chemokine receptors (CCR)-2 and -3. Uniprot. PMID 8955214
- D. M. Cimbora et al. (2001) The control of mammalian DNA replication: a brief history of space and timing WikiPathway. PMID 11257218
- Hilary F. Clark et al. (2003) The secreted protein discovery initiative (SPDI), a large-scale effort to identify novel human secreted and transmembrane proteins: a bioinformatics assessment. . PMID 12975309
- Lihe Chen et al. (2011) Af17 deficiency increases sodium excretion and decreases blood pressure. . PMID 21546577
- Sarah J. Freemantle et al. (2002) Characterization and tissue-specific expression of human GSK-3-binding proteins FRAT1 and FRAT2 WikiPathway. PMID 12095675
- Y. F. Wei et al. (1995) Molecular cloning and expression of human cDNAs encoding a novel DNA ligase IV and DNA ligase III, an enzyme active in DNA repair and recombination. . PMID 7760816
- W Schmitz  1 , C Albers, R Fingerhut, E Conzelmann (1995) Purification and characterization of an alpha-methylacyl-CoA racemase from human liver WikiPathways. PMID 7649182
- Bailey S.D. et al. (2010) Variation at the NFATC2 locus increases the risk of thiazolidinedione- induced edema in the Diabetes REduction Assessment with ramipril and rosiglitazone Medication (DREAM) study. UniProt. PMID 20628086
- R. Waldmann et al. (1996) The human degenerin MDEG, an amiloride-sensitive neuronal cation channel, is localized on chromosome 17q11.2-17q12 close to the microsatellite D17S798 . PMID 8921408
- Toshio Ota et al. (2004) Complete sequencing and characterization of 21,243 full-length human cDNAs. . PMID 14702039
- F. Pitel et al. (1998) Mapping of FASN and ACACA on two chicken microchromosomes disrupts the human 17q syntenic group well conserved in mammals. . PMID 9530626
- Jiangxia Li et al. . PMID 29088312
- Yoshiko Murakami et al. (2003) PIG-W is critical for inositol acylation but not for flipping of glycosylphosphatidylinositol-anchor. . PMID 14517336
- Patrizia Fabrizio et al. (2009) The evolutionarily conserved core design of the catalytic activation step of the yeast spliceosome. . PMID 19941820
- R. Candau et al. (1996) Identification of human proteins functionally conserved with the yeast putative adaptors ADA2 and GCN5. . PMID 8552087
- Kenneth R. Feingold et al. (2000) Introduction to Lipids and Lipoproteins WikiPathway. PMID 26247089
- R. Prasad et al. (1994) Leucine-zipper dimerization motif encoded by the AF17 gene fused to ALL-1 (MLL) in acute leukemia. . PMID 8058765
- Li Y. et al. (2004) Molecular cloning and characterization of LCRG1 a novel gene localized to the tumor suppressor locus D17S800-D17S930. UniProt. PMID 15145523
- Martin van der Laan et al. (2010) On the mechanism of preprotein import by the mitochondrial presequence translocase WikiPathways. PMID 20100523
- N. Kaneda et al. (1988) Molecular cloning of cDNA and chromosomal assignment of the gene for human phenylethanolamine N-methyltransferase, the enzyme for epinephrine biosynthesis. . PMID 3372503
- Juan Xiao et al. (2015) FBXL20-mediated Vps34 ubiquitination as a p53 controlled checkpoint in regulating autophagy and receptor degradation. . PMID 25593308
- Cameron P Bracken  1 , Steven J Wall, Benjamin Barré, Kostya I Panov, Paul M Ajuh, Neil D Perkins (2008) Regulation of cyclin D1 RNA stability by SNIP1 WikiPathway. PMID 18794151
- T. A. Donlon et al. (1990) Localization of a human T-cell-specific gene, RANTES (D17S136E), to chromosome 17q11.2-q12. .
- Karl Walter Bock (2011) From differential induction of UDP-glucuronosyltransferases in rat liver to characterization of responsible ligand-activated transcription factors, and their multilevel crosstalk in humans WikiPathways. PMID 21420387
- F. Morohoshi et al. (1998) Genomic structure of the human RBP56/hTAFII68 and FUS/TLS genes. . PMID 9795213
- Y. Hérault et al. (1991) cDNA and predicted amino acid sequences of the human ribosomal protein genes rpS12 and rpL17. . PMID 1861993
- Jin-Yu Yang et al. (2018) Structure of Schlafen13 reveals a new class of tRNA/rRNA- targeting RNase engaged in translational control . PMID 29563550
- E. B. Carson-Walter et al. (2001) Cell surface tumor endothelial markers are conserved in mice and humans . PMID 11559528
- Mariko Umemura et al. (2003) GWT1 gene is required for inositol acylation of glycosylphosphatidylinositol anchors in yeast. . PMID 12714589
- M. Streuli et al. (1987) Differential usage of three exons generates at least five different mRNAs encoding human leukocyte common antigens WikiPathway. PMID 2824653
- Ponnambalam S. et al. (1990) Conservation and diversity in families of coated vesicle adaptins. UniProt. PMID 1969413
- Carsten Brock et al. (2003) Roles of G beta gamma in membrane recruitment and activation of p110 gamma/p101 phosphoinositide 3-kinase gamma WikiPathways. PMID 12507995
- Ishida A. et al. (1993) Cloning and chromosome mapping of the human Mel-18 gene which encodes a DNA-binding protein with a new 'RING-finger' motif. UniProt. PMID 8325509
- Garcia-Zepeda E.A. et al. (1996) Human eotaxin is a specific chemoattractant for eosinophil cells and provides a new mechanism to explain tissue eosinophilia. UniProt.
- Wiemann S. et al. (2001) Towards a catalog of human genes and proteins: sequencing and analysis of 500 novel complete protein coding human cDNAs. UniProt. PMID 11230166
- L. E. Rameh et al. (1997) A new pathway for synthesis of phosphatidylinositol-4,5-bisphosphate. . PMID 9367159
- Luis Sanchez-Pulido et al. TMEM132: an ancient architecture of cohesin and immunoglobulin domains define a new family of neural adhesion molecules. .
- S. G. Irving et al. (1990) Two inflammatory mediator cytokine genes are closely linked and variably amplified on chromosome 17q. . PMID 1972563
- Masuko Katoh et al. (2004) Evolutionary recombination hotspot around GSDML-GSDM locus is closely linked to the oncogenomic recombination hotspot around the PPP1R1B-ERBB2-GRB7 amplicon. . PMID 15010812
- M. D. Miller et al. (1990) Sequence and chromosomal location of the I-309 gene. Relationship to genes encoding a family of inflammatory cytokines . PMID 2212659
- D. L. Pittman et al. (1998) Identification, characterization, and genetic mapping of Rad51d, a new mouse and human RAD51/RecA-related gene. . PMID 9570954
- Cartwright R. et al. (1998) Isolation of novel human and mouse genes of the recA/RAD51 recombination- repair gene family. UniProt. PMID 9512535
- T. Ohbayashi et al. (2001) Dioxin induces a novel nuclear factor, DIF-3, that is implicated in spermatogenesis. . PMID 11728448
- Kishi T. et al. (1997) Molecular cloning of human GRB-7 co-amplified with CAB1 and c-ERBB-2 in primary gastric cancer. UniProt. PMID 9125150
- Huafei Zou et al. (2006) Cloning and characterization of a novel small monomeric GTPase, RasL10B, with tumor suppressor potential. . PMID 17028781
- Zhaolei Zhang et al. (2003) Identification and characterization of over 100 mitochondrial ribosomal protein pseudogenes in the human genome. . PMID 12706105
- B. St. Croix et al. (2000) Genes expressed in human tumor endothelium. . PMID 10947988
- Schall T.J. et al. (1988) A human T cell-specific molecule is a member of a new gene family. Uniprot. PMID 2456327
- Ken-Wing Lee et al. (2013) Mitochondrial ribosomal RNA (rRNA) methyltransferase family members are positioned to modify nascent rRNA in foci near the mitochondrial DNA nucleoid. . PMID 24036117
- Zody M.C. et al. (2006) DNA sequence of human chromosome 17 and analysis of rearrangement in the human lineage. UniProt. PMID 16625196
- J. D. Schulman et al. (1975) Glutathionuria: inborn error of metabolism due to tissue deficiency of gamma-glutamyl transpeptidase WikiPathway. PMID 238530
- Evangelos Mavrommatis et al. The schlafen family of proteins and their regulation by interferons. .
- K. Matuoka et al. (1997) A novel ligand for an SH3 domain of the adaptor protein Nck bears an SH2 domain and nuclear signaling motifs. . PMID 9344857
- Lars Hansen et al. (2014) The myosin chaperone UNC45B is involved in lens development and autosomal dominant juvenile cataract. . PMID 24549050
- Charles A. Paulding et al. (2003) The Tre2 (USP6) oncogene is a hominoid-specific gene. . PMID 12604796
- L. J. Page et al. (1999) Gamma-synergin: an EH domain-containing protein that interacts with gamma-adaptin. . PMID 10477754
- Youn B.-S. et al. (1997) Molecular cloning of leukotactin-1: a novel human beta-chemokine, a chemoattractant for neutrophils, monocytes, and lymphocytes, and a potent agonist at CC chemokine receptors 1 and 3. UniProt. PMID 9548457
- W. F. Dong et al. (1997) Cloning, expression, and chromosomal localization to 11p12-13 of a human LIM/HOMEOBOX gene, hLim-1. . PMID 9212161
- F. Stanchi et al. (2001) Characterization of 16 novel human genes showing high similarity to yeast sequences. . PMID 11124703
- D. A. Schwarz et al. (1998) Schlafen, a new family of growth regulatory genes that affect thymocyte development . PMID 9846487
- Hideru Obinata et al. (2019) Identification of ApoA4 as a sphingosine 1-phosphate chaperone in ApoM- and albumin-deficient mice WikiPathway. PMID 31462513
- M. Hirashima et al. (1992) Nucleotide sequence of the third cytokine LD78 gene and mapping of all three LD78 gene loci to human chromosome 17. . PMID 1296815
- Robert L. Strausberg et al. (2002) Generation and initial analysis of more than 15,000 full-length human and mouse cDNA sequences. . PMID 12477932
- S. Bokkala et al. (1995) Localization and identification of Ca2+ATPases in highly purified human platelet plasma and intracellular membranes. Evidence that the monoclonal antibody PL/IM 430 recognizes the SERCA 3 Ca2+ATPase in human platelets WikiPathway. PMID 7702581
- Price M.P. et al. (1996) Cloning and expression of a novel human brain Na+ channel. . PMID 8626462
- Masuko Katoh et al. (2003) MGC9753 gene, located within PPP1R1B-STARD3-ERBB2-GRB7 amplicon on human chromosome 17q12, encodes the seven-transmembrane receptor with extracellular six-cystein domain. . PMID 12739007
- Shiuh-Wen Luoh et al. (2004) Overexpression of the amplified Pip4k2beta gene from 17q11-12 in breast cancer cells confers proliferation advantage . PMID 14691457
- Stefano Schiaffino et al. (2011) Regulation of skeletal muscle growth by the IGF1-Akt/PKB pathway: insights from genetic models WikiPathways. PMID 21798082
- Michael C Zody et al. (2006) DNA sequence of human chromosome 17 and analysis of rearrangement in the human lineage. .
- D. E. Iles et al. (1993) Genetic mapping of the beta 1- and gamma-subunits of the human skeletal muscle L-type voltage-dependent calcium channel on chromosome 17q and exclusion as candidate genes for malignant hyperthermia susceptibility . PMID 8395940
- Hans R. Waterham et al. (2016) Human disorders of peroxisome metabolism and biogenesis WikiPathway. PMID 26611709
- G. N. Marchenko et al. (2001) MMP-28, a new human matrix metalloproteinase with an unusual cysteine-switch sequence is widely expressed in tumors. . PMID 11255011
- M. Therrien et al. (1995) KSR, a novel protein kinase required for RAS signal transduction . PMID 8521512
- William S. Modi (2004) CCL3L1 and CCL4L1 chemokine genes are located in a segmental duplication at chromosome 17q12. . PMID 15028295
- Obaru K. et al. (1986) A cDNA clone used to study mRNA inducible in human tonsillar lymphocytes by a tumor promoter. UniProt. PMID 3086300
- T. Nagase et al. (2000) Prediction of the coding sequences of unidentified human genes. XIX. The complete sequences of 100 new cDNA clones from brain which code for large proteins in vitro. . PMID 11214970
- Y. Zhu et al. (1999) Amplification and overexpression of peroxisome proliferator-activated receptor binding protein (PBP/PPARBP) gene in breast cancer. . PMID 10485914
- Barbara Simon-Kayser et al. (2005) Molecular cloning and characterization of FBXO47, a novel gene containing an F-box domain, located in the 17q12 band deleted in papillary renal cell carcinoma. . PMID 15723337
- Yamamoto T. et al. (1986) Similarity of protein encoded by the human c-erb-B-2 gene to epidermal growth factor receptor. UniProt. PMID 3003577
- Omar A. Quintero et al. (2009) Human Myo19 is a novel myosin that associates with mitochondria. . PMID 19932026
- Miller M.D. et al. (1989) A novel polypeptide secreted by activated human T lymphocytes. UniProt. PMID 2809212
- C. Tomasetto et al. (1995) Identification of four novel human genes amplified and overexpressed in breast carcinoma and localized to the q11-q21.3 region of chromosome 17. . PMID 7490069
- Didier Hodzic et al. (2006) TBC1D3, a hominoid oncoprotein, is encoded by a cluster of paralogues located on chromosome 17q12. . PMID 16863688
- K. Hieshima et al. (1997) A novel human CC chemokine PARC that is most homologous to macrophage-inflammatory protein-1 alpha/LD78 alpha and chemotactic for T lymphocytes, but not for monocytes. . PMID 9233607
- J. Lohi et al. (2001) Epilysin, a novel human matrix metalloproteinase (MMP-28) expressed in testis and keratinocytes and in response to injury. . PMID 11121398
- Franck Coumailleau et al. (2004) Over-expression of Rififylin, a new RING finger and FYVE-like domain-containing protein, inhibits recycling from the endocytic recycling compartment. . PMID 15229288
- E. A. Garcia-Zepeda et al. (1997) Genomic organization, complete sequence, and chromosomal location of the gene for human eotaxin (SCYA11), an eosinophil-specific CC chemokine. . PMID 9169149
- E. C. Koc et al. (2001) The large subunit of the mammalian mitochondrial ribosome. Analysis of the complement of ribosomal proteins present. . PMID 11551941
- Colobran R. et al. (2005) Multiple products derived from two CCL4 loci: high incidence of a new polymorphism in HIV+ patients. UniProt. PMID 15843566
- Lindfors K. et al. (2000) Identification of novel transcription factor-like gene from human intestinal cells. UniProt. PMID 11027528
- R. M. Tamimi et al. (1997) NEUROD2 and NEUROD3 genes map to human chromosomes 17q12 and 5q23-q31 and mouse chromosomes 11 and 13, respectively. . PMID 9119405
- Wong MM et al. (2003) Chemokines: attractive mediators of the immune response. Pathway. PMID 12495636
- Martin F. Orth et al. (2015) An update on the LIM and SH3 domain protein 1 (LASP1): a versatile structural, signaling, and biomarker protein . PMID 25622104
- Marc D. Basson et al. (2018) Schlafen 12 Interaction with SerpinB12 and Deubiquitylases Drives Human Enterocyte Differentiation. . PMID 30045019
- Robert Liefke et al. (2016) EPOP Interacts with Elongin BC and USP7 to Modulate the Chromatin Landscape . PMID 27863226
- C. C. Gregorio et al. (1998) The NH2 terminus of titin spans the Z-disc: its interaction with a novel 19-kD ligand (T-cap) is required for sarcomeric integrity . PMID 9817758
- R. Jason Lamontagne et al. (2016) Hepatitis B virus molecular biology and pathogenesis WikiPathway. PMID 28042609
- Greg Kabachinski et al. (2015) The nuclear pore complex--structure and function at a glance WikiPathway. PMID 26046137
- Alexander Dikiy et al. (2007) SelT, SelW, SelH, and Rdx12: genomics and molecular insights into the functions of selenoproteins of a novel thioredoxin-like family. . PMID 17503775
- Morihisa Fujita et al. (2006) PER1 is required for GPI-phospholipase A2 activity and involved in lipid remodeling of GPI-anchored proteins. . PMID 17021251
- M Fanciulli  1 , T Bruno, M Di Padova et al. (2000) Identification of a novel partner of RNA polymerase II subunit 11, Che-1, which interacts with and affects the growth suppression function of Rb. . PMID 10783144
- Y. Zhu et al. (1997) Isolation and characterization of PBP, a protein that interacts with peroxisome proliferator-activated receptor. . PMID 9325263
- Y. Hosokawa et al. (1999) Human aiolos, an ikaros-related zinc finger DNA binding protein: cDNA cloning, tissue expression pattern, and chromosomal mapping . PMID 10552935
- B Morgan et al. (1997) Aiolos, a lymphoid restricted transcription factor that interacts with Ikaros to regulate lymphocyte differentiation. . PMID 9155026
- Ota T. et al. (2004) Complete sequencing and characterization of 21,243 full-length human cDNAs. .
- Artyom A. Alekseyenko et al. (2014) Reciprocal interactions of human C10orf12 and C17orf96 with PRC2 revealed by BioTAP-XL cross-linking and affinity purification. . PMID 24550272
- Rebecca L. Plimpton et al. (2015) Structures of the Gβ-CCT and PhLP1-Gβ-CCT complexes reveal a mechanism for G-protein β-subunit folding and Gβγ dimer assembly WikiPathway. PMID 25675501